MNXR196011: 5alpha-campestan-3-one,NADPH---hemoprotein reductase:oxygen 22S-oxidoreductase (hydroxylating)

Reaction: [Reduced NADPH---hemoprotein reductase] + 5alpha-campestan-3-one + O2 = [Oxidized NADPH---hemoprotein reductase] + (22S,24R)-22-hydroxy-5alpha-ergostan-3-one + H2O
Not balanced or not checked.
Compounds:
- [Reduced NADPH---hemoprotein reductase] (MNXM728239; keggC:C03024)
- 5alpha-campestan-3-one (MNXM735167; chebi:18533), C28H48O, charge 0, SMILES CC(C)[C@H](C)CC[C@@H](C)[C@H]1CC[C@H]2[C@@H]3CC[C@H]4CC(=O)CC[C@]4(C)[C@H]3CC[C@]12C
- O2 (MNXM735438; chebi:15379), O2, charge 0, SMILES O=O
- [Oxidized NADPH---hemoprotein reductase] (MNXM729103; keggC:C03161)
- (22S,24R)-22-hydroxy-5alpha-ergostan-3-one (MNXM730419; chebi:59411), C28H48O2, charge 0, SMILES CC(C)[C@H](C)C[C@H](O)[C@@H](C)[C@H]1CC[C@H]2[C@@H]3CC[C@H]4CC(=O)CC[C@]4(C)[C@H]3CC[C@]12C
- H2O (WATER; mnx:WATER), H2O, charge 0, SMILES [H]O[H]
EC numbers: 1.14.14.178 (steroid 22S-hydroxylase)

The same reaction in each source database:
- KEGG R07453 (5alpha-campestan-3-one,NADPH---hemoprotein reductase:oxygen 22S-oxidoreductase (hydroxylating)): 5alpha-Campestan-3-one + Oxygen + [Reduced NADPH---hemoprotein reductase] <=> 22alpha-Hydroxy-5alpha-campestan-3-one + [Oxidized NADPH---hemoprotein reductase] + H2O
